Category: Centriolar satellite;Nucleoplasm
Organism: Homo sapiens
Source: HPA subcellular, additional location

Members (2):
CD226, IL4R